Class: enzyme

Ligands:
1. 29-methylidene-2,3-oxidosqualene (inhibitor, inhibition; pIC50 9.5; rat; PMID 9003518)
2. Ro 48-8071 (inhibitor, inhibition; pIC50 8.2; human; PMID 22533316)
3. compound 1 [Gotteland et al., 1997] (inhibitor, inhibition; pIC50 7.2; human)
4. compound 1 [PMID: 22533316] (inhibitor, inhibition; pIC50 8.1; human; PMID 22533316)
5. compound 10 [PMID: 22533316] (inhibitor, inhibition; pIC50 7.5; human; PMID 22533316)
6. compound 3 [PMID: 22533316] (inhibitor, inhibition; pIC50 7.8; human; PMID 22533316)
7. compound 3 [PMID: 9003518] (inhibitor, inhibition; pIC50 7.3; rat; PMID 9003518)
8. compound 4 [PMID: 22533316] (inhibitor, inhibition; pIC50 8.5; human; PMID 22533316)
9. compound 4 [PMID: 9003518] (inhibitor, inhibition; pIC50 9.6; rat; PMID 9003518)
10. compound 4a [Marquart et al., 1994] (inhibitor, inhibition; pIC50 6.4; rat)
11. compound 4b [Marquart et al., 1994] (inhibitor, inhibition; pIC50 6.8; rat)
12. compound 5 [PMID: 22533316] (inhibitor, inhibition; pIC50 8.0; human; PMID 22533316)
13. compound 6 [PMID: 22533316] (inhibitor, inhibition; pIC50 8.1; human; PMID 22533316)
14. compound 7 [PMID: 22533316] (inhibitor, inhibition; pIC50 7.9; human; PMID 22533316)
15. compound 8 [PMID: 22533316] (inhibitor, inhibition; pIC50 8.3; human; PMID 22533316)
16. compound 9 [PMID: 22533316] (inhibitor, inhibition; pIC50 8.0; human; PMID 22533316)

Target: lanosterol synthase
Family: Lanosterol biosynthesis pathway
Genes: human LSS; mouse Lss; rat Lss